Dicyclohexylcarbodiimide
Oryctolagus cuniculus, Comparative Toxicogenomics Database, MeSH D004024

Effects on cell and tissue processes:
- Dicyclohexylcarbodiimide inhibits the reaction [Adenosine Triphosphate results in increased proton transmembrane transport], in Kidney (PMID 2461097)
